APOL3 (apolipoprotein L, 3)
Signalling relations curated in SPIKE. Organism: Homo sapiens.

- Upstream: MYC inhibits (-) APOL3 by transcription regulation. MYC putative target genes [Zeller 2006, PMID 17093053]